A drug

## Properties
- Formula: C26H30NO4S2. Br
- Exact mass: 563.0800
- Mol weight: 564.56

## Efficacy
- Bronchodilator, Muscarinic acetylcholine receptor antagonist

## Diseases
- Chronic obstructive pulmonary disease

## Pathways of the targets
- Calcium signaling pathway (hsa04020)
- Neuroactive ligand-receptor interaction (hsa04080)
- Cholinergic synapse (hsa04725)

## Metabolism
- Enzyme: BCHE

## Interactions
- CYP inhibition: CYP2D6, CYP3A4, CYP3A5

## Class
- Neuropsychiatric agent
- DG01491  Muscarinic cholinergic receptor antagonist
- Metabolizing enzyme substrate
- DG02973  BCHE substrate
- Metabolizing enzyme inhibitor
- DG01645  CYP2D6 inhibitor
- DG02852  CYP3A/CYP3A4 inhibitor
- DG01522  CYP3A4 inhibitor
- DG01915  CYP3A5 inhibitor

The drug described above: Aclidinium bromide (JAN/USAN/INN)
KEGG drug D08837
Also called: Tudorza (TN); Eklira (TN)

## Classification
- Anatomical Therapeutic Chemical (ATC) classification > R RESPIRATORY SYSTEM > R03 DRUGS FOR OBSTRUCTIVE AIRWAY DISEASES > R03B OTHER DRUGS FOR OBSTRUCTIVE AIRWAY DISEASES, INHALANTS > R03BB Anticholinergics > R03BB05 Aclidinium bromide
- USP drug classification > Respiratory Tract/Pulmonary Agents > Bronchodilators, Anticholinergic > Aclidinium
- Therapeutic category of drugs in Japan > 2  Agents affecting individual organs > 22  Respiratory organ agents > 225  Bronchodilators > 2259  Others
- Drug groups > Neuropsychiatric agent > DG01491  Muscarinic cholinergic receptor antagonist
- Drug groups > Metabolizing enzyme substrate > DG02973  BCHE substrate
- Drug groups > Metabolizing enzyme inhibitor > DG01645  CYP2D6 inhibitor
- Drug groups > Metabolizing enzyme inhibitor > DG02852  CYP3A/CYP3A4 inhibitor > DG01522  CYP3A4 inhibitor
- Drug groups > Metabolizing enzyme inhibitor > DG01915  CYP3A5 inhibitor
- Target-based classification of drugs > G Protein-coupled receptors > Rhodopsin family > Acetylcholine (muscarinic) > CHRM
- New drug approvals in the USA [br08319.html] > New molecular entities and new therapeutic biological products
- New drug approvals in Europe [br08329.html] > European public assessment reports (EPAR) authorised medicine
- New drug approvals in Japan [br08318.html] > Drugs with new active ingredients
- New drug approvals in the USA, Europe and Japan [br08328.html] > Approval dates by FDA, EMA and PMDA
- Drug metabolizing enzymes and transporters [br08309.html] > Drug metabolizing enzymes

## Comment
- Quaternary ammonium compound
- Therapeutic category: 2259
- ATC code: R03BB05
- Product: D08837<JP/US>
- Product (mixture): D11857<US>

## Cross-references
- CAS: 320345-99-1
- PubChem: 96025520
- LigandBox: D08837
